Relations of Homo sapiens prenyl diphosphate(3-) in Recon X, through Pathway Commons
The pairs below are inferred automatically from reactions and complexes. Any citations are for those, not for the pair itself.

prenyl diphosphate(3-) is produced from isopentenyl diphosphate(3-) [PMID 6833883, 11111079, 17015489, 18216769].
prenyl diphosphate(3-) is used to produce geranyl diphosphate(3-) [PMID 8188698, 17477828, 17477829]; isopentenyl diphosphate(3-) [PMID 6833883, 11111079, 17015489, 18216769].
prenyl diphosphate(3-) reacts with 2-trans,6-trans-farnesyl diphosphate(3-) [PMID 9054372, 9741684]; isopentenyl diphosphate(3-) [PMID 8188698, 17477828, 17477829].